# FBXO16
Organism: Homo sapiens
Identifier: Q8IX29
Protein name: F-box only protein 16

Regulation collected from pathway and interaction resources:
- Binding partners, no direction known: SKP1 [BioGRID, HPRD; PMID 30714168, 10531037]

Intercellular roles and location: intracellular